Schematic representation illustrating the integration of KMT2D S2274 phosphorylation into MEK-ERK signaling cascade
Role of histone-lysine N-methyltransferase 2D (KMT2D) in MEK-ERK signaling-mediated epigenetic regulation: a phosphoproteomics perspective. Sreeshma Ravindran Kammarambath, et al. Front Bioinform. 2025 Nov 18;5(NA). PMC12669113, F6

Schematic representation illustrating the integration of KMT2D S2274 phosphorylation into MEK-ERK signaling cascade. The EGF stimulation activates the EGRF-RAS-MEK-ERK pathway, leading to phosphorylation of KMT2D S2274. Co-regulated protein phosphosites and activity-associated sites within this cascade suggest that KMT2D (S2274) functions as a downstream target of MAPK signaling, affecting gene transcription and cellular processes like growth, differentiation, proliferation, and survival

Possible Homo sapiens genes, matched automatically to the figure's text: SOS1, GRB2, EGFR, EGF, RAF1, MAP2K2, MAPK1, KMT2D
